Source: MetaCyc pathway diagram

Processes:
1. A(H2) + GTP + SAM => met + A + 5'-deoxyadenosine + (8S)-3',8-cyclo-7,8-dihydroguanosine 5'-triphosphate + H+
   catalysed by: GTP 3',8'-cyclase; MoaA
2. (8S)-3',8-cyclo-7,8-dihydroguanosine 5'-triphosphate => diphosphate + cyclic pyranopterin phosphate
   catalysed by: MoaC; cyclic pyranopterin monophosphate synthase
3. 2 a thiocarboxylated [small subunit of molybdopterin synthase] + H2O + cyclic pyranopterin phosphate => 4 H+ + 2 a small subunit of molybdopterin synthase + molybdopterin
   catalysed by: molybdopterin synthase (MoaD, MoaE); molybdopterin synthase (MPT synthase large subunit, MPT synthase small subunit); molybdopterin synthase (MOCS2A, MOCS2B)
4. H+ + ATP + molybdopterin => diphosphate + molybdopterin adenine dinucleotide
   catalysed by: molybdopterin molybdotransferase / molybdopterin adenylyltransferase (needs or is activated by Mg2+) (inhibited by diphosphate); gephyrin [cytoskeleton]; Mog
5. molybdopterin adenine dinucleotide + molybdate + H+ => H2O + MoO2-molybdopterin cofactor + AMP
   catalysed by: MoeA; gephyrin [cytoskeleton]; molybdopterin molybdotransferase / molybdopterin adenylyltransferase (needs or is activated by Mg2+, Zn2+) (inhibited by sulfate, tungstate)
6. cys + an [L-cysteine desulfurase]-L-cysteine => an [L-cysteine desulfurase]-S-sulfanyl-L-cysteine + ala
   catalysed by: IscS; NFS1
7. H+ + a small subunit of molybdopterin synthase + ATP => a carboxy-adenylated [small subunit of molybdopterin synthase] + diphosphate
   catalysed by: MOCS3 adenylyltransferase/sulfurtransferase; MoeB
8. an [L-cysteine desulfurase]-S-sulfanyl-L-cysteine + A(H2) + a carboxy-adenylated [small subunit of molybdopterin synthase] => a thiocarboxylated [small subunit of molybdopterin synthase] + H+ + AMP + an [L-cysteine desulfurase]-L-cysteine + A
   catalysed by: MOCS3 adenylyltransferase/sulfurtransferase; YnjE [outer membrane-bounded periplasmic space]

Pathway name: molybdopterin biosynthesis

Identifier: PWY-6823
